De Novo Pyrimidine Synthesis (SEED subsystem)

A scenario is the conversion of a defined substrate into a defined product. Each reaction list is pooled over the scenarios named above it and their alternative paths, so a single conversion may use only some of its reactions.

Scenario: CarbamoylP and PRPP to UMP (2 paths)
  H2O + 2 ATP + L-Glutamine + H2CO3 <=> 2 ADP + Phosphate + L-Glutamate + 2 H+ + Carbamoylphosphate (EC 6.3.5.5)
  L-Aspartate + Carbamoylphosphate <=> Phosphate + H+ + N-Carbamoyl-L-aspartate (EC 2.1.3.2)
  H2O + S-Dihydroorotate <=> H+ + N-Carbamoyl-L-aspartate (EC 3.5.2.3)
  H+ + Orotidylic acid => CO2 + UMP (EC 4.1.1.23)
  O2 + S-Dihydroorotate => H2O2 + Orotate (EC 1.3.3.1, 1.3.98.1)
  NAD + S-Dihydroorotate <=> NADH + H+ + Orotate (EC 1.3.1.14, 1.3.3.2)
  PPi + Orotidylic acid <=> PRPP + Orotate (EC 2.4.2.10)

Scenario: Glutamine to CarbamoylP
  H2O + 2 ATP + L-Glutamine + H2CO3 <=> 2 ADP + Phosphate + L-Glutamate + 2 H+ + Carbamoylphosphate (EC 6.3.5.5)
  L-Aspartate + Carbamoylphosphate <=> Phosphate + H+ + N-Carbamoyl-L-aspartate (EC 2.1.3.2)
  H2O + S-Dihydroorotate <=> H+ + N-Carbamoyl-L-aspartate (EC 3.5.2.3)
  H+ + Orotidylic acid => CO2 + UMP (EC 4.1.1.23)
  PPi + UMP <=> Uracil + PRPP (EC 2.4.2.9)
  PPi + Orotidylic acid <=> PRPP + Orotate (EC 2.4.2.10)
  NAD + S-Dihydroorotate <=> NADH + H+ + Orotate (EC 1.3.1.14, 1.3.3.2)
  O2 + S-Dihydroorotate => H2O2 + Orotate (EC 1.3.3.1, 1.3.98.1)

Scenario: Uracil and PRPP to UMP
  H2O + 2 ATP + L-Glutamine + H2CO3 <=> 2 ADP + Phosphate + L-Glutamate + 2 H+ + Carbamoylphosphate (EC 6.3.5.5)
  L-Aspartate + Carbamoylphosphate <=> Phosphate + H+ + N-Carbamoyl-L-aspartate (EC 2.1.3.2)
  H2O + S-Dihydroorotate <=> H+ + N-Carbamoyl-L-aspartate (EC 3.5.2.3)
  H+ + Orotidylic acid => CO2 + UMP (EC 4.1.1.23)
  PPi + UMP <=> Uracil + PRPP (EC 2.4.2.9)
  O2 + S-Dihydroorotate => H2O2 + Orotate (EC 1.3.3.1, 1.3.98.1)
  NAD + S-Dihydroorotate <=> NADH + H+ + Orotate (EC 1.3.1.14, 1.3.3.2)